EGLN2 (egl nine homolog 2 (C. elegans))
Signalling relations curated in SPIKE. Organism: Homo sapiens.

Member of: EGLN (family)
Downstream: EGLN2 inhibits (-) HIF1A. Hydroxylation and later degradation by the proteosome [Berra 2006, PMID 16391536]
Interacts with: EPAS1 [PMID 12788921]; MOB4 (IP) [PMID 16169070]; TENT5A (IP) [PMID 15231748, 16713569]; HIF1A [PMID 15474027]